propetamphos
Mus musculus, Comparative Toxicogenomics Database, MeSH C035967

Propetamphos results in decreased activity of protein:
- Cat (PMID 18214882)

Interactions in context:
- [propetamphos co-treated with cypermethrin] results in decreased activity of CAT protein (PMID 18214882)
